# KRT35
Organism: Homo sapiens
Identifier: Q92764
Protein name: Keratin, type I cuticular Ha5

Regulation collected from pathway and interaction resources:
ESR1 (Estrogen receptor) regulates transcription of KRT35 [HTRIdb; PMID 18414489]
Binding partners, no direction known: KRT78 [HuRI, IntAct; PMID 32296183]

Intercellular roles and location: ecm, intracellular